SLC39A5 (Homo sapiens): relations recorded in Comparative Toxicogenomics Database

SLC39A5 is affected by N-Nitrosopyrrolidine [PMID 32234424]; O-methyleugenol [PMID 32234424]; Zinc deficiency [PMID 19071009]; aflatoxin B1 [PMID 20106945, 22100608, 27153756]; benzo[a]pyrene [PMID 32234424]; beta-naphthoflavone [PMID 31588062]; bisphenol A [PMID 30903817]; butanal [PMID 25014914, 26079696]; copper(II) sulfate [PMID 19549813]; cyclosporin A [PMID 25562108]; heptanal [PMID 25014914]; hexanal [PMID 25014914]; octanal [PMID 25014914]; paracetamol [PMID 22230336, 29067470, 33387578]; pentanal [PMID 25014914, 26079696]; propanal [PMID 25014914, 26079696]; quercetin [PMID 21632981]; sodium arsenite [PMID 29301061, 37682722]; valproic acid [PMID 25979313, 29154799].